Pathway figure: Abbreviated Pluripotent Cell Cycle
Paper: The Abbreviated Pluripotent Cell Cycle. Kristina Kapinas, et al. J Cell Physiol. ;228(1):9-20. PMC3667593, F5
Possible Homo sapiens genes, matched automatically to the figure's text: CDK2, CDK6, CDK4, SP1, CDK1, YY1, HINFP, ATF1, IRF2
Possible Mus musculus genes, matched automatically to the figure's text: Cdk2, Cdk6, Cdk4, Sp1, Cdk1, Yy1, Hinfp, Atf1, Irf2

Caption: The genes encoding cell cycle regulatory subunits (e.g. cyclin E) and histone biosynthesis (e.g. H4) are each controlled by intricate arrays of promoter regulatory elements that influence transcriptional initiation by RNA polymerase II. E2F elements in the promoter of the cyclin E gene interact with E2F factors that associate with CDKs, cyclins and pRB-related proteins (R-point). In contrast, histone genes are controlled by the site II cell cycle regulatory element, which interacts with CDP-cut and IRF2 proteins, and the HINFP/p220NPAT complex. Analogous to E2Fdependent mechanisms, CDP-cut interacts with CDK1, cyclin A and pRB, whereas IRF2 performs an activating function similar to ‘free’ E2F. HINFP binds to this cell cycle regulatory element (site II) and recruits p220NPAT, thus integrating signals from the cyclin E/CDK2 kinase pathway (S-point). The presence of SP1 in the promoters of G1/S phase-related genes provides a shared mechanism for further enhancement of transcription at the onset of S phase.
